Organism: Homo sapiens
Source: DisGeNet, disease

Members (12):
1. AIF1, CALCA, FOS, GFAP, GRIN1, IL1B, MAPK1, MAPK3, MAPK8, MAPK9, PRKCG, TNF

Category: Trigeminal Neuralgia